MNXR199638: reaction in the MetaNetX namespace

Reaction: a 18S rRNA pseudouridine (MNXM1133817) = a uridine in 18S rRNA (MNXM1562591)
Mass and charge balanced.
Compounds:
- a 18S rRNA pseudouridine (MNXM1133817; metacycM:18S-rRNAs-Pseudouridines), C9H10N2O12P2*2, charge -2, SMILES [*]OP(=O)([O-])OC[C@H]1O[C@@H](C2=CNC(=O)NC2=O)[C@H](O)[C@@H]1OP(=O)([O-])O[*]
- a uridine in 18S rRNA (MNXM1562591; metacycM:18S-rRNA-uridines), C9H10N2O12P2*2, charge -2, SMILES [*]OP(=O)([O-])OC[C@H]1O[C@@H](N2C=CC(=O)NC2=O)[C@H](O)[C@@H]1OP(=O)([O-])O[*]
EC numbers: 5.4.99.M3

The same reaction in each source database:
- MetaCyc RXN-22910: a uridine in 18S rRNA => a 18S rRNA pseudouridine
